2-deoxy-D-ribose 1-phosphate degradation in Aciduliprofundum boonei (strain DSM 19572 / T469)

Class: Carbohydrate degradation

Sub-pathway: D-glyceraldehyde 3-phosphate and acetaldehyde from 2-deoxy-alpha-D-ribose 1-phosphate
Step 2 of 2: Deoxyribose-phosphate aldolase, gene deoC (Aboo_0156), UniProt B5IEU6, EC 4.1.2.4
  2-deoxy-D-ribose 5-phosphate = D-glyceraldehyde 3-phosphate + acetaldehyde [RHEA:12821]
  Regulation: Shows high stability to high concentrations of acetaldehyde.
  Location: Cytoplasm
  Evidence for the pathway: by sequence model
